Organism: Mus musculus
Source: miRTarBase
Content: experimentally tested microRNA to target interactions; genes are those of the organism named

Repressed targets with strong evidence (2):
- Ccna2 (cyclin A2): Luciferase reporter assay (site UUUCAGGG, AGAGUCGG); PMID 27020049
- Eef2k (eukaryotic elongation factor-2 kinase): Luciferase reporter assay (site UCUCAGGG, AGAGUCCG); PMID 27020049

Weak evidence from HITS-CLIP, PMID 21258322 (7):
Cercam, Chrnb4, Egr2, Mrpl45, Slc35d2, Sumf2, Utp23

Weak evidence from HITS-CLIP, PMID 23142080 (2):
- Dlgap4 (DLG associated protein 4)
- Serpine1 (serine (or cysteine) peptidase inhibitor, clade E, member 1)

Weak evidence from HITS-CLIP, PMID 23597149 (2):
- Ddx3x (DEAD box helicase 3, X-linked)
- Fermt2 (fermitin family member 2)

Weak evidence from HITS-CLIP, PMID 25083871 (3):
Nphp3, Plekhm3, Tecpr2

microRNA: mmu-miR-125b-2-3p
